Organism: Homo sapiens

Regulation collected from pathway and interaction resources:
1. AR (Androgen receptor) regulates transcription of [this gene product] [HTRIdb; PMID 20610535]
2. FOXP3 (Forkhead box protein P3) regulates transcription of [this gene product] [HTRIdb; PMID 20554955]
3. Binding partners, no direction known: CFTR [HINT, IntAct; PMID 26618866, 29924966]; GABARAPL1 [SPIKE; PMID 20562859]; GABARAPL2 [SPIKE; PMID 20562859]; MAP1LC3A [SPIKE; PMID 20562859]; MAP1LC3B [SPIKE; PMID 20562859]

Intercellular roles and location: intracellular, transmembrane

Target: HACD3
Identifier: Q9P035
Protein name: Very-long-chain (3R)-3-hydroxyacyl-CoA dehydratase 3